A lipid-related gene of Homo sapiens (LIPID MAPS Proteome Database).

Summary: This gene encodes a mitochondrial short-chain dehydrogenase/reductase, which catalyzes the reduction and oxidation of retinoids. The encoded enzyme may function in retinoic acid production and may also protect the mitochondria against oxidative stress. Alternatively spliced transcript variants have been described. [provided by RefSeq, Mar 2009]
Similarity: Belongs to the short-chain dehydrogenases/reductases (SDR) family.
GO function: oxidoreductase activity (IEA)
Domains: Glucose/ribitol dehydrogenase; NAD(P)-binding domain; Short-chain dehydrogenase/reductase, conserved site; Short-chain dehydrogenase/reductase SDR

This is RDH13, retinol dehydrogenase 13 (all-trans/9-cis) (Homo sapiens).